RHEA:31211: L-selenomethionine + ATP + H2O = L-adenosylselenomethionine + phosphate + diphosphate

Participants:
- L-selenomethionine [L-selenomethionine zwitterion]: CHEBI:62621; formula C5H11NO2Se, charge 0; SMILES C[Se]CC[C@H]([NH3+])C(=O)[O-]
- ATP [ATP(4−)]: CHEBI:30616; formula C10H12N5O13P3, charge -4; SMILES Nc1ncnc2c1ncn2[C@@H]1O[C@H](COP(=O)([O-])OP(=O)([O-])OP(=O)([O-])[O-])[C@@H](O)[C@H]1O
- H2O [water]: CHEBI:15377; formula H2O, charge 0; SMILES O
- L-adenosylselenomethionine [L-adenosylselenomethionine zwitterion]: CHEBI:62227; formula C15H23N6O5Se, charge 1; SMILES C[Se+](CC[C@H]([NH3+])C(=O)[O-])C[C@H]1O[C@@H](n2cnc3c(N)ncnc32)[C@H](O)[C@@H]1O
- phosphate [hydrogenphosphate]: CHEBI:43474; formula HO4P, charge -2; SMILES O=P([O-])([O-])O
- diphosphate [diphosphate(3−)]: CHEBI:33019; formula HO7P2, charge -3; SMILES O=P([O-])([O-])OP(=O)([O-])O
Reaction SMILES (left to right): C[Se]CC[C@H]([NH3+])C(=O)[O-].NC1=NC=NC2=C1N=CN2[C@@H]1O[C@H](COP(=O)([O-])OP(=O)([O-])OP(=O)([O-])[O-])[C@@H](O)[C@H]1O.[H]O[H]>>C[Se+](CC[C@H]([NH3+])C(=O)[O-])C[C@H]1O[C@@H](N2C=NC3=C(N)N=CN=C32)[C@H](O)[C@@H]1O.O=P([O-])([O-])O.O=P([O-])([O-])OP(=O)([O-])O
Status: approved, chemically balanced.
Gene Ontology function: GO:0098601 selenomethionine adenosyltransferase activity
Cross-references: Reactome R-HSA-2408551.3; KEGG R04771

Literature: PMID:2339986
